Automatic matches of the figure's words to Homo sapiens gene names (unchecked): TLR4, TLR2, LTA, TLR1, TLR6, TLR5, TLR9, TLR3, SOCS1, TOLLIP, TRAF6, DUSP1, TRAF3, IRF3, MYD88, MAL

Caption: Negative regulators of Toll-like receptor signaling. TLR2, TLR4, TLR5, TLR9 activate myeloid differentiation primary-response protein 88 (MyD88)-dependent pathway. MYD88-adaptor-like protein (Mal) recruits MyD88 to TLR2 and TLR4. TLR3 activates TIR-domain-containing adapter-inducing interferon-β (TRIF)-dependent pathway. In association with TRIF-related adaptor molecule (TRAM), TLR4 can also activate TRIF-dependent pathway. Upon stimulation, MyD88 recruits IL-1 receptor-associated kinase (IRAK), which is activated by phosphorylation and then associates with TNF receptor-associated factor 6 (TRAF6), leading to the activation of transforming growth factor β-activated kinase (TAK1). TAK1 further activates the transcription factors NF-κB and AP-1 through MAPK and NF-κB pathways, respectively. TRIF binds to receptor-interacting protein 1 (RIP1) and TRAF6, also leading to the activation of NF-κB and MAPKs. TRIF also activates interferon regulatory factor 3 (IRF3) through TNFR-associated factor 3 (TRAF3). A plethora of inhibitory mechanisms have been identified in TLR signaling: (i) interference of ligand binding, e.g., soluble forms of TLR2 and TLR4 compete with membrane-bond forms of TLRs for ligands binding; (ii) reduction of TLR expression, e.g., TGF-β suppresses the expression and function of TLR4; (iii) degradation of TLRs, e.g., TRIAD3A binds to the cytoplasmic domain of TLR4 and TLR9 and promotes their ubiquitylation and degradation; (iv) inhibition of TLR downstream signaling, e.g., SOCS1, IRAKM, TOLLIP, IRAK2c/d, A20 and DUSP1; (v) change of structures of target genes through chromatin remodeling and histone modification, e.g., H2AK119 ubiquitylation and H3K27 trimethylation inhibit the expression of TLR-signal-targeted genes; (vi) microRNAs can regulate TLR signaling by targeting TLRs, downstream signaling proteins, related regulatory molecules, transcription factors as well as genes induced by TLR signaling. The figure was made with tools from www.proteinlounge.com
Paper: Transition from inflammation to proliferation: a critical step during wound healing. Ning Xu Landén, et al. Cell Mol Life Sci. 2016;73(20):3861-3885. PMC5021733, Fig. 1
Pathway figure: Negative regulators of Toll-like receptor signaling
